Glucuronylated core 1 glycans (linear)
KEGG glycan G13129
Also called: (Gal)1 (GalNAc)1 (GlcA)1 (Ser/Thr)1

[Properties]
Mass: 541.5 (Ser/Thr)
Composition: (Gal)1 (GalNAc)1 (GlcA)1 (Ser/Thr)1

[Reactions]
UDP-D-glucuronate + Thomsen-Friedenreich antigen <=> UDP + Glucuronylated core 1 glycans (linear) (R12482, EC 2.4.1.135)
